Gadd45g: innate immunity interactions
Curated in InnateDB. Organism: Mus musculus.

- Stat4 interacts with Gadd45g (transcriptional regulation; Gadd45g dna). chromatin immunoprecipitation array, CD4-positive helper T cell, PMID 19710469